Organism: Azotobacter chroococcum mcd 1

Sub-pathway: L-histidine from 5-phospho-alpha-D-ribose 1-diphosphate
Step 2 of 9: Phosphoribosyl-ATP pyrophosphatase, gene hisE, UniProt Q43926, EC 3.6.1.31
  1-(5-phospho-beta-D-ribosyl)-ATP + H2O = 1-(5-phospho-beta-D-ribosyl)-5'-AMP + diphosphate + H(+) [RHEA:22828]
  Location: Cytoplasm
Step 3 of 9: Phosphoribosyl-AMP cyclohydrolase, gene hisI, UniProt Q43925, EC 3.5.4.19
  1-(5-phospho-beta-D-ribosyl)-5'-AMP + H2O = 1-(5-phospho-beta-D-ribosyl)-5-[(5-phospho-beta-D-ribosylamino)methylideneamino]imidazole-4-carboxamide [RHEA:20049]
  Cofactors: Mg(2+), Zn(2+)
  Location: Cytoplasm
  Evidence for the pathway: by sequence model

Pathway: L-histidine biosynthesis (amino-acid biosynthesis) in Azotobacter chroococcum mcd 1.
